Pathway figure: Enigmatic Evolutionary History of Porphobilinogen Deaminase in Eukaryotic Phototrophs
Paper: Enigmatic Evolutionary History of Porphobilinogen Deaminase in Eukaryotic Phototrophs. Miroslav Oborník. Biology (Basel). 2021 May;10(5):386. PMC8145841, F2
Text mining of the figure suggests these Homo sapiens genes: ALAD, UROS, UROD, CPOX, PPOX, FECH

Caption: Evolutionary schema showing a possible scenario leading to the appearance of mitochondrial PBGD in phototrophic eukaryotes. A pre-eukaryotic cell (A) engulfed (or was invaded by) an α-proteobacterium (B). Two complete redundant heme biosynthesis pathways were present in an early eukaryotic cell after acquiring the ancestor of mitochondria (C). The origins of genes in a pre-eukaryotic cell are unclear. However, they are not of archaeal origins, and they rather came from various bacteria through LGT. The heme pathway became redundant after the endosymbiotic event, and both the host and endosymbiont pathways were reduced. In heterotrophic eukaryotes, the first step of the route (synthesis of ALA) is mitochondrial. The next four steps are located in the cytosol, and the path is terminated in the mitochondrion again. In the time of primary plastid endosymbiosis, the α-proteobacterial pathway was not fully reduced yet, and the mitochondrial PBGD was still present in the cell (D). When a heterotrophic eukaryote engulfed a cyanobacterium (E), the mitochondrially-cytosolic pathway was gradually lost, except for PBGD, which replaced the cyanobacterial homolog in the plastid (F). As a result of past endosymbiotic events, photosynthetic eukaryotes possess the plastid localized heme biosynthesis pathway composed of enzymes of various origins (G). All the genes in question were nuclear-encoded and posttranslationally to the place of action. Abbreviations of enzymes: GTR: glutamyl-tRNA reductase, GSA-AT: Glutamate-1-semialdehyde aminomutase, ALAS: ALA synthase, ALAD: ALA dehydratase, PBGD: Porphobilinogen deaminase, UROS: Uroporphyrinogen synthase, UROD: Uroporphyrinogen dehydratase, CPOX: Coproporphyrinogen oxidase, PPOX: Protoporphyrinogen oxidase, FeCH: Ferrochelatase.
